quercetin-3-gentiobioside (cpd31674) in ModelSEED biochemistry

formula C27H29O17, charge -1, mass 626.524; SMILES O=c1c(O[C@@H]2O[C@H](CO[C@@H]3O[C@H](CO)[C@@H](O)C(O)[C@H]3O)[C@@H](O)[C@H](O)[C@H]2O)c(-c2ccc(O)c(O)c2)oc2cc([O-])cc(O)c12; InChIKey FDRQPMVGJOQVTL-BVYPKUFKSA-M

MetaCyc CPD-14820

Formed in:
- UDP-glucose + glucosyl 3-quercetin <=> UDP + H+ + quercetin-3-gentiobioside (rxn47382)
Consumed in:
- UDP-L-rhamnose + quercetin-3-gentiobioside <=> UDP + quercetin 3-O-[glucopyranosyl(1->6)glucopyranoside]-7-O-rhamnopyranoside (rxn47746)
- UDP-glucose + quercetin-3-gentiobioside <=> UDP + H+ + quercetin-3-gentiotrioside (rxn48287)